Curated chemical-gene interactions, Comparative Toxicogenomics Database (part 11 of 20)
Organism: Homo sapiens

- the compound promotes the reaction [RORA protein binds to MPP4 gene] (PMID 28238834)
- the compound promotes the reaction [RORA protein binds to MPP7 gene] (PMID 28238834)
- the compound promotes the reaction [RORA protein binds to MPPED2 gene] (PMID 28238834)
- the compound promotes the reaction [RORA protein binds to MPZL1 gene] (PMID 28238834)
- the compound promotes the reaction [RORA protein binds to MPZL2 gene] (PMID 28238834)
- the compound promotes the reaction [RORA protein binds to MR1 gene] (PMID 28238834)
- the compound promotes the reaction [RORA protein binds to MRAP gene] (PMID 28238834)
- the compound promotes the reaction [RORA protein binds to MRC1 gene] (PMID 28238834)
- the compound promotes the reaction [RORA protein binds to MRCL3 gene] (PMID 28238834)
- the compound promotes the reaction [RORA protein binds to MRE11A gene] (PMID 28238834)
- the compound promotes the reaction [RORA protein binds to MREG gene] (PMID 28238834)
- the compound promotes the reaction [RORA protein binds to MRGPRE gene] (PMID 28238834)
- the compound promotes the reaction [RORA protein binds to MRGPRX2 gene] (PMID 28238834)
- the compound promotes the reaction [RORA protein binds to MRM1 gene] (PMID 28238834)
- the compound promotes the reaction [RORA protein binds to MRM2 gene] (PMID 28238834)
- the compound promotes the reaction [RORA protein binds to MRPL1 gene] (PMID 28238834)
- the compound promotes the reaction [RORA protein binds to MRPL13 gene] (PMID 28238834)
- the compound promotes the reaction [RORA protein binds to MRPL14 gene] (PMID 28238834)
- the compound promotes the reaction [RORA protein binds to MRPL2 gene] (PMID 28238834)
- the compound promotes the reaction [RORA protein binds to MRPL21 gene] (PMID 28238834)
- the compound promotes the reaction [RORA protein binds to MRPL22 gene] (PMID 28238834)
- the compound promotes the reaction [RORA protein binds to MRPL23 gene] (PMID 28238834)
- the compound promotes the reaction [RORA protein binds to MRPL27 gene] (PMID 28238834)
- the compound promotes the reaction [RORA protein binds to MRPL33 gene] (PMID 28238834)
- the compound promotes the reaction [RORA protein binds to MRPL36 gene] (PMID 28238834)
- the compound promotes the reaction [RORA protein binds to MRPL41 gene] (PMID 28238834)
- the compound promotes the reaction [RORA protein binds to MRPL42 gene] (PMID 28238834)
- the compound promotes the reaction [RORA protein binds to MRPL43 gene] (PMID 28238834)
- the compound promotes the reaction [RORA protein binds to MRPL45 gene] (PMID 28238834)
- the compound promotes the reaction [RORA protein binds to MRPL46 gene] (PMID 28238834)
- the compound promotes the reaction [RORA protein binds to MRPL47 gene] (PMID 28238834)
- the compound promotes the reaction [RORA protein binds to MRPL49 gene] (PMID 28238834)
- the compound promotes the reaction [RORA protein binds to MRPL55 gene] (PMID 28238834)
- the compound promotes the reaction [RORA protein binds to MRPS11 gene] (PMID 28238834)
- the compound promotes the reaction [RORA protein binds to MRPS16 gene] (PMID 28238834)
- the compound promotes the reaction [RORA protein binds to MRPS18C gene] (PMID 28238834)
- the compound promotes the reaction [RORA protein binds to MRPS21 gene] (PMID 28238834)
- the compound promotes the reaction [RORA protein binds to MRPS22 gene] (PMID 28238834)
- the compound promotes the reaction [RORA protein binds to MRPS23 gene] (PMID 28238834)
- the compound promotes the reaction [RORA protein binds to MRPS24 gene] (PMID 28238834)
- the compound promotes the reaction [RORA protein binds to MRPS27 gene] (PMID 28238834)
- the compound promotes the reaction [RORA protein binds to MRPS30 gene] (PMID 28238834)
- the compound promotes the reaction [RORA protein binds to MRPS33 gene] (PMID 28238834)
- the compound promotes the reaction [RORA protein binds to MRPS5 gene] (PMID 28238834)
- the compound promotes the reaction [RORA protein binds to MRPS6 gene] (PMID 28238834)
- the compound promotes the reaction [RORA protein binds to MRRF gene] (PMID 28238834)
- the compound promotes the reaction [RORA protein binds to MRVI1 gene] (PMID 28238834)
- the compound promotes the reaction [RORA protein binds to MS4A14 gene] (PMID 28238834)
- the compound promotes the reaction [RORA protein binds to MS4A2 gene] (PMID 28238834)
- the compound promotes the reaction [RORA protein binds to MS4A6E gene] (PMID 28238834)
- the compound promotes the reaction [RORA protein binds to MS4A7 gene] (PMID 28238834)
- the compound promotes the reaction [RORA protein binds to MSC gene] (PMID 28238834)
- the compound promotes the reaction [RORA protein binds to MSGN1 gene] (PMID 28238834)
- the compound promotes the reaction [RORA protein binds to MSH4 gene] (PMID 28238834)
- the compound promotes the reaction [RORA protein binds to MSH5 gene] (PMID 28238834)
- the compound promotes the reaction [RORA protein binds to MSI2 gene] (PMID 28238834)
- the compound promotes the reaction [RORA protein binds to MSL2 gene] (PMID 28238834)
- the compound promotes the reaction [RORA protein binds to MSL3 gene] (PMID 28238834)
- the compound promotes the reaction [RORA protein binds to MSMB gene] (PMID 28238834)
- the compound promotes the reaction [RORA protein binds to MSMO1 gene] (PMID 28238834)
- the compound promotes the reaction [RORA protein binds to MSN gene] (PMID 28238834)
- the compound promotes the reaction [RORA protein binds to MSRB2 gene] (PMID 28238834)
- the compound promotes the reaction [RORA protein binds to MST1 gene] (PMID 28238834)
- the compound promotes the reaction [RORA protein binds to MSTO1 gene] (PMID 28238834)
- the compound promotes the reaction [RORA protein binds to MSX2 gene] (PMID 28238834)
- the compound promotes the reaction [RORA protein binds to MT1B gene] (PMID 28238834)
- the compound promotes the reaction [RORA protein binds to MT1F gene] (PMID 28238834)
- the compound promotes the reaction [RORA protein binds to MT1X gene] (PMID 28238834)
- the compound promotes the reaction [RORA protein binds to MT2A gene] (PMID 28238834)
- the compound promotes the reaction [RORA protein binds to MTA3 gene] (PMID 28238834)
- the compound promotes the reaction [RORA protein binds to MTAP gene] (PMID 28238834)
- the compound promotes the reaction [RORA protein binds to MTARC1 gene] (PMID 28238834)
- the compound promotes the reaction [RORA protein binds to MTARC2 gene] (PMID 28238834)
- the compound promotes the reaction [RORA protein binds to MTBP gene] (PMID 28238834)
- the compound promotes the reaction [RORA protein binds to MTCH1 gene] (PMID 28238834)
- the compound promotes the reaction [RORA protein binds to MTCH2 gene] (PMID 28238834)
- the compound promotes the reaction [RORA protein binds to MTF2 gene] (PMID 28238834)
- the compound promotes the reaction [RORA protein binds to MTFR2 gene] (PMID 28238834)
- the compound promotes the reaction [RORA protein binds to MTG2 gene] (PMID 28238834)
- the compound promotes the reaction [RORA protein binds to MTHFD2L gene] (PMID 28238834)
- the compound promotes the reaction [RORA protein binds to MTHFSD gene] (PMID 28238834)
- the compound promotes the reaction [RORA protein binds to MTIF3 gene] (PMID 28238834)
- the compound promotes the reaction [RORA protein binds to MTM gene] (PMID 28238834)
- the compound promotes the reaction [RORA protein binds to MTMR1 gene] (PMID 28238834)
- the compound promotes the reaction [RORA protein binds to MTMR12 gene] (PMID 28238834)
- the compound promotes the reaction [RORA protein binds to MTMR7 gene] (PMID 28238834)
- the compound promotes the reaction [RORA protein binds to MTMR8 gene] (PMID 28238834)
- the compound promotes the reaction [RORA protein binds to MTNR1B gene] (PMID 28238834)
- the compound promotes the reaction [RORA protein binds to MTR gene] (PMID 28238834)
- the compound promotes the reaction [RORA protein binds to MTRR gene] (PMID 28238834)
- the compound promotes the reaction [RORA protein binds to MTSS1 gene] (PMID 28238834)
- the compound promotes the reaction [RORA protein binds to MTURN gene] (PMID 28238834)
- the compound promotes the reaction [RORA protein binds to MTUS1 gene] (PMID 28238834)
- the compound promotes the reaction [RORA protein binds to MTX1 gene] (PMID 28238834)
- the compound promotes the reaction [RORA protein binds to MTX2 gene] (PMID 28238834)
- the compound promotes the reaction [RORA protein binds to MTX3 gene] (PMID 28238834)
- the compound promotes the reaction [RORA protein binds to MUC15 gene] (PMID 28238834)
- the compound promotes the reaction [RORA protein binds to MUC16 gene] (PMID 28238834)
- the compound promotes the reaction [RORA protein binds to MUCL1 gene] (PMID 28238834)
- the compound promotes the reaction [RORA protein binds to MUCL3 gene] (PMID 28238834)
- the compound promotes the reaction [RORA protein binds to MULK gene] (PMID 28238834)
- the compound promotes the reaction [RORA protein binds to MUM1L1 gene] (PMID 28238834)
- the compound promotes the reaction [RORA protein binds to MUS81 gene] (PMID 28238834)
- the compound promotes the reaction [RORA protein binds to MUTED gene] (PMID 28238834)
- the compound promotes the reaction [RORA protein binds to MVK gene] (PMID 28238834)
- the compound promotes the reaction [RORA protein binds to MX1 gene] (PMID 28238834)
- the compound promotes the reaction [RORA protein binds to MX2 gene] (PMID 28238834)
- the compound promotes the reaction [RORA protein binds to MXD4 gene] (PMID 28238834)
- the compound promotes the reaction [RORA protein binds to MXI1 gene] (PMID 28238834)
- the compound promotes the reaction [RORA protein binds to MXRA5 gene] (PMID 28238834)
- the compound promotes the reaction [RORA protein binds to MXRA7 gene] (PMID 28238834)
- the compound promotes the reaction [RORA protein binds to MYBPC3 gene] (PMID 28238834)
- the compound promotes the reaction [RORA protein binds to MYBPHL gene] (PMID 28238834)
- the compound promotes the reaction [RORA protein binds to MYC gene] (PMID 28238834)
- the compound promotes the reaction [RORA protein binds to MYCBPAP gene] (PMID 28238834)
- the compound promotes the reaction [RORA protein binds to MYCN gene] (PMID 28238834)
- the compound promotes the reaction [RORA protein binds to MYF5 gene] (PMID 28238834)
- the compound promotes the reaction [RORA protein binds to MYF6 gene] (PMID 28238834)
- the compound promotes the reaction [RORA protein binds to MYH1 gene] (PMID 28238834)
- the compound promotes the reaction [RORA protein binds to MYH11 gene] (PMID 28238834)
- the compound promotes the reaction [RORA protein binds to MYH13 gene] (PMID 28238834)
- the compound promotes the reaction [RORA protein binds to MYH14 gene] (PMID 28238834)
- the compound promotes the reaction [RORA protein binds to MYH15 gene] (PMID 28238834)
- the compound promotes the reaction [RORA protein binds to MYH2 gene] (PMID 28238834)
- the compound promotes the reaction [RORA protein binds to MYH3 gene] (PMID 28238834)
- the compound promotes the reaction [RORA protein binds to MYH4 gene] (PMID 28238834)
- the compound promotes the reaction [RORA protein binds to MYH7 gene] (PMID 28238834)
- the compound promotes the reaction [RORA protein binds to MYH8 gene] (PMID 28238834)
- the compound promotes the reaction [RORA protein binds to MYH9 gene] (PMID 28238834)
- the compound promotes the reaction [RORA protein binds to MYL1 gene] (PMID 28238834)
- the compound promotes the reaction [RORA protein binds to MYL4 gene] (PMID 28238834)
- the compound promotes the reaction [RORA protein binds to MYL5 gene] (PMID 28238834)
- the compound promotes the reaction [RORA protein binds to MYLIP gene] (PMID 28238834)
- the compound promotes the reaction [RORA protein binds to MYLK gene] (PMID 28238834)
- the compound promotes the reaction [RORA protein binds to MYLK2 gene] (PMID 28238834)
- the compound promotes the reaction [RORA protein binds to MYNN gene] (PMID 28238834)
- the compound promotes the reaction [RORA protein binds to MYO10 gene] (PMID 28238834)
- the compound promotes the reaction [RORA protein binds to MYO18B gene] (PMID 28238834)
- the compound promotes the reaction [RORA protein binds to MYO19 gene] (PMID 28238834)
- the compound promotes the reaction [RORA protein binds to MYO1B gene] (PMID 28238834)
- the compound promotes the reaction [RORA protein binds to MYO1D gene] (PMID 28238834)
- the compound promotes the reaction [RORA protein binds to MYO1H gene] (PMID 28238834)
- the compound promotes the reaction [RORA protein binds to MYO3B gene] (PMID 28238834)
- the compound promotes the reaction [RORA protein binds to MYO5A gene] (PMID 28238834)
- the compound promotes the reaction [RORA protein binds to MYO5B gene] (PMID 28238834)
- the compound promotes the reaction [RORA protein binds to MYO5C gene] (PMID 28238834)
- the compound promotes the reaction [RORA protein binds to MYO7A gene] (PMID 28238834)
- the compound promotes the reaction [RORA protein binds to MYO7B gene] (PMID 28238834)
- the compound promotes the reaction [RORA protein binds to MYO9A gene] (PMID 28238834)
- the compound promotes the reaction [RORA protein binds to MYOC gene] (PMID 28238834)
- the compound promotes the reaction [RORA protein binds to MYOG gene] (PMID 28238834)
- the compound promotes the reaction [RORA protein binds to MYOM3 gene] (PMID 28238834)
- the compound promotes the reaction [RORA protein binds to MYOT gene] (PMID 28238834)
- the compound promotes the reaction [RORA protein binds to MYOZ1 gene] (PMID 28238834)
- the compound promotes the reaction [RORA protein binds to MYOZ2 gene] (PMID 28238834)
- the compound promotes the reaction [RORA protein binds to MYOZ3 gene] (PMID 28238834)
- the compound promotes the reaction [RORA protein binds to MYRIP gene] (PMID 28238834)
- the compound promotes the reaction [RORA protein binds to MYSM1 gene] (PMID 28238834)
- the compound promotes the reaction [RORA protein binds to MYT1 gene] (PMID 28238834)
- the compound promotes the reaction [RORA protein binds to N4BP1 gene] (PMID 28238834)
- the compound promotes the reaction [RORA protein binds to NAA15 gene] (PMID 28238834)
- the compound promotes the reaction [RORA protein binds to NAA16 gene] (PMID 28238834)
- the compound promotes the reaction [RORA protein binds to NAA50 gene] (PMID 28238834)
- the compound promotes the reaction [RORA protein binds to NAALAD2 gene] (PMID 28238834)
- the compound promotes the reaction [RORA protein binds to NAB1 gene] (PMID 28238834)
- the compound promotes the reaction [RORA protein binds to NABP1 gene] (PMID 28238834)
- the compound promotes the reaction [RORA protein binds to NACA2 gene] (PMID 28238834)
- the compound promotes the reaction [RORA protein binds to NACC1 gene] (PMID 28238834)
- the compound promotes the reaction [RORA protein binds to NAE1 gene] (PMID 28238834)
- the compound promotes the reaction [RORA protein binds to NAGA gene] (PMID 28238834)
- the compound promotes the reaction [RORA protein binds to NAGPA gene] (PMID 28238834)
- the compound promotes the reaction [RORA protein binds to NAIP gene] (PMID 28238834)
- the compound promotes the reaction [RORA protein binds to NALCN gene] (PMID 28238834)
- the compound promotes the reaction [RORA protein binds to NALF2 gene] (PMID 28238834)
- the compound promotes the reaction [RORA protein binds to NAMPT gene] (PMID 28238834)
- the compound promotes the reaction [RORA protein binds to NANOGP1 gene] (PMID 28238834)
- the compound promotes the reaction [RORA protein binds to NANS gene] (PMID 28238834)
- the compound promotes the reaction [RORA protein binds to NAP1L2 gene] (PMID 28238834)
- the compound promotes the reaction [RORA protein binds to NAPA gene] (PMID 28238834)
- the compound promotes the reaction [RORA protein binds to NAPG gene] (PMID 28238834)
- the compound promotes the reaction [RORA protein binds to NARS2 gene] (PMID 28238834)
- the compound promotes the reaction [RORA protein binds to NAT1 gene] (PMID 28238834)
- the compound promotes the reaction [RORA protein binds to NAT5 gene] (PMID 28238834)
- the compound promotes the reaction [RORA protein binds to NAT8 gene] (PMID 28238834)
- the compound promotes the reaction [RORA protein binds to NAT8B gene] (PMID 28238834)
- the compound promotes the reaction [RORA protein binds to NAT9 gene] (PMID 28238834)
- the compound promotes the reaction [RORA protein binds to NAV1 gene] (PMID 28238834)
- the compound promotes the reaction [RORA protein binds to NAV2 gene] (PMID 28238834)
- the compound promotes the reaction [RORA protein binds to NAV3 gene] (PMID 28238834)
- the compound promotes the reaction [RORA protein binds to NBAS gene] (PMID 28238834)
- the compound promotes the reaction [RORA protein binds to NBEA gene] (PMID 28238834)
- the compound promotes the reaction [RORA protein binds to NBN gene] (PMID 28238834)
- the compound promotes the reaction [RORA protein binds to NBPF11 gene] (PMID 28238834)
- the compound promotes the reaction [RORA protein binds to NBPF4 gene] (PMID 28238834)
- the compound promotes the reaction [RORA protein binds to NBPF5P gene] (PMID 28238834)
- the compound promotes the reaction [RORA protein binds to NBR2 gene] (PMID 28238834)
- the compound promotes the reaction [RORA protein binds to NCALD gene] (PMID 28238834)
- the compound promotes the reaction [RORA protein binds to NCAM2 gene] (PMID 28238834)
- the compound promotes the reaction [RORA protein binds to NCAPD3 gene] (PMID 28238834)
- the compound promotes the reaction [RORA protein binds to NCAPG gene] (PMID 28238834)
- the compound promotes the reaction [RORA protein binds to NCBP3 gene] (PMID 28238834)
- the compound promotes the reaction [RORA protein binds to NCDN gene] (PMID 28238834)
- the compound promotes the reaction [RORA protein binds to NCEH1 gene] (PMID 28238834)
- the compound promotes the reaction [RORA protein binds to NCF2 gene] (PMID 28238834)
- the compound promotes the reaction [RORA protein binds to NCF4 gene] (PMID 28238834)
- the compound promotes the reaction [RORA protein binds to NCK2 gene] (PMID 28238834)
- the compound promotes the reaction [RORA protein binds to NCKAP1L gene] (PMID 28238834)
- the compound promotes the reaction [RORA protein binds to NCKAP5 gene] (PMID 28238834)
- the compound promotes the reaction [RORA protein binds to NCOA3 gene] (PMID 28238834)
- the compound promotes the reaction [RORA protein binds to NCOA6 gene] (PMID 28238834)
- the compound promotes the reaction [RORA protein binds to NCOA7 gene] (PMID 28238834)
- the compound promotes the reaction [RORA protein binds to NCOR1 gene] (PMID 28238834)
- the compound promotes the reaction [RORA protein binds to NCOR2 gene] (PMID 28238834)
- the compound promotes the reaction [RORA protein binds to NCSTN gene] (PMID 28238834)
- the compound promotes the reaction [RORA protein binds to NDC1 gene] (PMID 28238834)
- the compound promotes the reaction [RORA protein binds to NDEL1 gene] (PMID 28238834)
- the compound promotes the reaction [RORA protein binds to NDN gene] (PMID 28238834)
- the compound promotes the reaction [RORA protein binds to NDRG1 gene] (PMID 28238834)
- the compound promotes the reaction [RORA protein binds to NDRG2 gene] (PMID 28238834)
- the compound promotes the reaction [RORA protein binds to NDRG4 gene] (PMID 28238834)
- the compound promotes the reaction [RORA protein binds to NDST1 gene] (PMID 28238834)
- the compound promotes the reaction [RORA protein binds to NDST4 gene] (PMID 28238834)
- the compound promotes the reaction [RORA protein binds to NDUFA12 gene] (PMID 28238834)
- the compound promotes the reaction [RORA protein binds to NDUFA2 gene] (PMID 28238834)
- the compound promotes the reaction [RORA protein binds to NDUFA5 gene] (PMID 28238834)
- the compound promotes the reaction [RORA protein binds to NDUFA8 gene] (PMID 28238834)
- the compound promotes the reaction [RORA protein binds to NDUFA9 gene] (PMID 28238834)
- the compound promotes the reaction [RORA protein binds to NDUFAB1 gene] (PMID 28238834)
- the compound promotes the reaction [RORA protein binds to NDUFB1 gene] (PMID 28238834)
- the compound promotes the reaction [RORA protein binds to NDUFB2 gene] (PMID 28238834)
- the compound promotes the reaction [RORA protein binds to NDUFB9 gene] (PMID 28238834)
- the compound promotes the reaction [RORA protein binds to NDUFC1 gene] (PMID 28238834)
- the compound promotes the reaction [RORA protein binds to NDUFS2 gene] (PMID 28238834)
- the compound promotes the reaction [RORA protein binds to NDUFS3 gene] (PMID 28238834)
- the compound promotes the reaction [RORA protein binds to NDUFS6 gene] (PMID 28238834)
- the compound promotes the reaction [RORA protein binds to NDUFV1 gene] (PMID 28238834)
- the compound promotes the reaction [RORA protein binds to NEB gene] (PMID 28238834)
- the compound promotes the reaction [RORA protein binds to NECAB1 gene] (PMID 28238834)
- the compound promotes the reaction [RORA protein binds to NECAB3 gene] (PMID 28238834)
- the compound promotes the reaction [RORA protein binds to NECAP1 gene] (PMID 28238834)
- the compound promotes the reaction [RORA protein binds to NECAP2 gene] (PMID 28238834)
- the compound promotes the reaction [RORA protein binds to NECTIN4 gene] (PMID 28238834)
- the compound promotes the reaction [RORA protein binds to NEDD4L gene] (PMID 28238834)
- the compound promotes the reaction [RORA protein binds to NEDD8 gene] (PMID 28238834)
- the compound promotes the reaction [RORA protein binds to NEFH gene] (PMID 28238834)
- the compound promotes the reaction [RORA protein binds to NEGR1 gene] (PMID 28238834)
- the compound promotes the reaction [RORA protein binds to NEIL1 gene] (PMID 28238834)
- the compound promotes the reaction [RORA protein binds to NEIL2 gene] (PMID 28238834)
- the compound promotes the reaction [RORA protein binds to NEK11 gene] (PMID 28238834)
- the compound promotes the reaction [RORA protein binds to NEK4 gene] (PMID 28238834)
- the compound promotes the reaction [RORA protein binds to NELFE gene] (PMID 28238834)
- the compound promotes the reaction [RORA protein binds to NELL1 gene] (PMID 28238834)
- the compound promotes the reaction [RORA protein binds to NENF gene] (PMID 28238834)
- the compound promotes the reaction [RORA protein binds to NETO2 gene] (PMID 28238834)
- the compound promotes the reaction [RORA protein binds to NEU2 gene] (PMID 28238834)
- the compound promotes the reaction [RORA protein binds to NEURL1 gene] (PMID 28238834)
- the compound promotes the reaction [RORA protein binds to NEUROD1 gene] (PMID 28238834)
- the compound promotes the reaction [RORA protein binds to NEUROD2 gene] (PMID 28238834)
- the compound promotes the reaction [RORA protein binds to NF1 gene] (PMID 28238834)
- the compound promotes the reaction [RORA protein binds to NFASC gene] (PMID 28238834)
- the compound promotes the reaction [RORA protein binds to NFATC2 gene] (PMID 28238834)
- the compound promotes the reaction [RORA protein binds to NFIA gene] (PMID 28238834)
- the compound promotes the reaction [RORA protein binds to NFIB gene] (PMID 28238834)
- the compound promotes the reaction [RORA protein binds to NFIC gene] (PMID 28238834)
- the compound promotes the reaction [RORA protein binds to NFIL3 gene] (PMID 28238834)
- the compound promotes the reaction [RORA protein binds to NFKBIA gene] (PMID 28238834)
- the compound promotes the reaction [RORA protein binds to NFKBID gene] (PMID 28238834)
- the compound promotes the reaction [RORA protein binds to NFKBIE gene] (PMID 28238834)
- the compound promotes the reaction [RORA protein binds to NFRKB gene] (PMID 28238834)
- the compound promotes the reaction [RORA protein binds to NFYA gene] (PMID 28238834)
- the compound promotes the reaction [RORA protein binds to NFYC gene] (PMID 28238834)
- the compound promotes the reaction [RORA protein binds to NGB gene] (PMID 28238834)
- the compound promotes the reaction [RORA protein binds to NGEF gene] (PMID 28238834)
- the compound promotes the reaction [RORA protein binds to NGFB gene] (PMID 28238834)
- the compound promotes the reaction [RORA protein binds to NGLY1 gene] (PMID 28238834)
- the compound promotes the reaction [RORA protein binds to NGRN gene] (PMID 28238834)
- the compound promotes the reaction [RORA protein binds to NHEJ1 gene] (PMID 28238834)
- the compound promotes the reaction [RORA protein binds to NHERF4 gene] (PMID 28238834)
- the compound promotes the reaction [RORA protein binds to NHLH2 gene] (PMID 28238834)
- the compound promotes the reaction [RORA protein binds to NHLRC1 gene] (PMID 28238834)
- the compound promotes the reaction [RORA protein binds to NIN gene] (PMID 28238834)
- the compound promotes the reaction [RORA protein binds to NIPAL1 gene] (PMID 28238834)
- the compound promotes the reaction [RORA protein binds to NIPAL4 gene] (PMID 28238834)
- the compound promotes the reaction [RORA protein binds to NIPSNAP1 gene] (PMID 28238834)
- the compound promotes the reaction [RORA protein binds to NISCH gene] (PMID 28238834)
- the compound promotes the reaction [RORA protein binds to NIT1 gene] (PMID 28238834)
- the compound promotes the reaction [RORA protein binds to NKAIN1 gene] (PMID 28238834)
- the compound promotes the reaction [RORA protein binds to NKX2-3 gene] (PMID 28238834)
- the compound promotes the reaction [RORA protein binds to NKX2-5 gene] (PMID 28238834)
- the compound promotes the reaction [RORA protein binds to NLE1 gene] (PMID 28238834)
- the compound promotes the reaction [RORA protein binds to NLF1 gene] (PMID 28238834)
- the compound promotes the reaction [RORA protein binds to NLGN1 gene] (PMID 28238834)
- the compound promotes the reaction [RORA protein binds to NLGN3 gene] (PMID 28238834)
- the compound promotes the reaction [RORA protein binds to NLGN4X gene] (PMID 28238834)
- the compound promotes the reaction [RORA protein binds to NLK gene] (PMID 28238834)
- the compound promotes the reaction [RORA protein binds to NLRC4 gene] (PMID 28238834)
- the compound promotes the reaction [RORA protein binds to NLRP1 gene] (PMID 28238834)
- the compound promotes the reaction [RORA protein binds to NLRP10 gene] (PMID 28238834)
- the compound promotes the reaction [RORA protein binds to NLRP11 gene] (PMID 28238834)
- the compound promotes the reaction [RORA protein binds to NLRP14 gene] (PMID 28238834)
- the compound promotes the reaction [RORA protein binds to NLRP3 gene] (PMID 28238834)
- the compound promotes the reaction [RORA protein binds to NLRP4 gene] (PMID 28238834)
- the compound promotes the reaction [RORA protein binds to NLRP5 gene] (PMID 28238834)
- the compound promotes the reaction [RORA protein binds to NLRP7 gene] (PMID 28238834)
- the compound promotes the reaction [RORA protein binds to NLRP8 gene] (PMID 28238834)
- the compound promotes the reaction [RORA protein binds to NLRP9 gene] (PMID 28238834)
- the compound promotes the reaction [RORA protein binds to NMB gene] (PMID 28238834)
- the compound promotes the reaction [RORA protein binds to NMBR gene] (PMID 28238834)
- the compound promotes the reaction [RORA protein binds to NME9 gene] (PMID 28238834)
- the compound promotes the reaction [RORA protein binds to NMNAT2 gene] (PMID 28238834)
- the compound promotes the reaction [RORA protein binds to NMNAT3 gene] (PMID 28238834)
- the compound promotes the reaction [RORA protein binds to NMT1 gene] (PMID 28238834)
- the compound promotes the reaction [RORA protein binds to NMUR1 gene] (PMID 28238834)
- the compound promotes the reaction [RORA protein binds to NMUR2 gene] (PMID 28238834)
- the compound promotes the reaction [RORA protein binds to NOC2L gene] (PMID 28238834)
- the compound promotes the reaction [RORA protein binds to NOL11 gene] (PMID 28238834)
- the compound promotes the reaction [RORA protein binds to NOL7 gene] (PMID 28238834)
- the compound promotes the reaction [RORA protein binds to NOL8 gene] (PMID 28238834)
- the compound promotes the reaction [RORA protein binds to NOM1 gene] (PMID 28238834)
- the compound promotes the reaction [RORA protein binds to NOMO1 gene] (PMID 28238834)
- the compound promotes the reaction [RORA protein binds to NOMO2 gene] (PMID 28238834)
- the compound promotes the reaction [RORA protein binds to NOS1 gene] (PMID 28238834)
- the compound promotes the reaction [RORA protein binds to NOS1AP gene] (PMID 28238834)
- the compound promotes the reaction [RORA protein binds to NOS2A gene] (PMID 28238834)
- the compound promotes the reaction [RORA protein binds to NOSIP gene] (PMID 28238834)
- the compound promotes the reaction [RORA protein binds to NOSTRIN gene] (PMID 28238834)
- the compound promotes the reaction [RORA protein binds to NOTO gene] (PMID 28238834)
- the compound promotes the reaction [RORA protein binds to NOX3 gene] (PMID 28238834)
- the compound promotes the reaction [RORA protein binds to NOX5 gene] (PMID 28238834)
- the compound promotes the reaction [RORA protein binds to NPAS2 gene] (PMID 28238834)
- the compound promotes the reaction [RORA protein binds to NPAS3 gene] (PMID 28238834)
- the compound promotes the reaction [RORA protein binds to NPAT gene] (PMID 28238834)
- the compound promotes the reaction [RORA protein binds to NPB gene] (PMID 28238834)
- the compound promotes the reaction [RORA protein binds to NPC1L1 gene] (PMID 28238834)
- the compound promotes the reaction [RORA protein binds to NPC2 gene] (PMID 28238834)

Compound: CGP 52608 (MeSH C092451)
